ANO7 (anoctamin 7)
Signalling relations curated in SPIKE. Organism: Homo sapiens.

- Upstream: AR activates (+) ANO7 by transcription regulation [Kiessling 2005, PMID 15761874]